MNXR165031: reaction in the MetaNetX namespace

Reaction: FAD + Protein histidine = a [protein]-L-histidine-FADH2
Not balanced or not checked.

The same reaction in each source database:
- MetaCyc RXN-20704: FAD + a [protein]-L-histidine + H+ => a [protein]-L-histidine-FADH2
